Organism: Pseudomonas aeruginosa PAO1
Location: Periplasmic
General function: transport
Specific function: transporter activity

Gene Ontology:
Component: outer membrane-bounded periplasmic space
Function: transporter activity
Process: transport

Protein: L-cysteine transporter of ABC system FliY (PA0314); also called fliY